MNXR152577: TRANS-RXN0-234.c

Reaction: a menaquinone + 2 e(-) = a menaquinol
Not balanced or not checked.

The same reaction in each source database:
- MetaCyc RXN0-5254: a menaquinone + 2 H+ + 2 E- => a menaquinol
- ModelSEED rxn26157 (TRANS-RXN0-234.c): 2 H+ + 2 e- + Menaquinones = Menaquinols
